Organism: Mycobacterium ulcerans (strain Agy99)

Sub-pathway: D-glyceraldehyde 3-phosphate and acetaldehyde from 2-deoxy-alpha-D-ribose 1-phosphate
Step 2 of 2: Deoxyribose-phosphate aldolase, gene deoC (MUL_4546), UniProt A0PVY3, EC 4.1.2.4
  2-deoxy-D-ribose 5-phosphate = D-glyceraldehyde 3-phosphate + acetaldehyde [RHEA:12821]
  Location: Cytoplasm
  Evidence for the pathway: by sequence model

Pathway: 2-deoxy-D-ribose 1-phosphate degradation (carbohydrate degradation) in Mycobacterium ulcerans (strain Agy99).
